MNXR136266: isohexadecanoyl-Phosphatidylglycerophosphate phosphohydrolase

Reaction: Diisohexadecanoylphosphatidylglycerophosphate + H2O = Diisohexadecanoylphosphatidylglycerol + phosphate
Not balanced or not checked.
Compounds:
- Diisohexadecanoylphosphatidylglycerophosphate (MNXM11394; seedM:cpd15721)
- H2O (WATER; mnx:WATER), H2O, charge 0, SMILES [H]O[H]
- Diisohexadecanoylphosphatidylglycerol (MNXM5130; seedM:cpd15727)
- phosphate (MNXM9; chebi:43474), HO4P, charge -2, SMILES [H]OP(=O)([O-])[O-]
EC numbers: 3.1.3.27 (phosphatidylglycerophosphatase)

The same reaction in each source database:
- ModelSEED rxn10270 (isohexadecanoyl-Phosphatidylglycerophosphate phosphohydrolase): H2O + Diisohexadecanoylphosphatidylglycerophosphate = Phosphate + H+ + Diisohexadecanoylphosphatidylglycerol
